Pathway: L-leucine biosynthesis
Organism: Bifidobacterium adolescentis (strain ATCC 15703 / DSM 20083 / NCTC 11814 / E194a)

Class: Amino-acid biosynthesis

Sub-pathway: L-leucine from 3-methyl-2-oxobutanoate
Step 2 of 4: 3-isopropylmalate dehydratase large subunit, gene leuC (BAD_0179), UniProt A0ZZS7, EC 4.2.1.33
  (2R,3S)-3-isopropylmalate = (2S)-2-isopropylmalate [RHEA:32287]
  Cofactors: [4Fe-4S] cluster
  Function: Catalyzes the isomerization between 2-isopropylmalate and 3-isopropylmalate, via the formation of 2-isopropylmaleate.
  Evidence for the pathway: by sequence model
Step 2 of 4: 3-isopropylmalate dehydratase small subunit, gene leuD (BAD_0180), UniProt A0ZZS8, EC 4.2.1.33
  (2R,3S)-3-isopropylmalate = (2S)-2-isopropylmalate [RHEA:32287]
  Function: Catalyzes the isomerization between 2-isopropylmalate and 3-isopropylmalate, via the formation of 2-isopropylmaleate.
  Evidence for the pathway: by sequence model
